Reaction catalysed:
- cysteamine + acetyl-CoA = S-acetylcysteamine + CoA
Rhea reactions: cysteamine + acetyl-CoA = S-acetylcysteamine + CoA (RHEA:23280)

This is EC 2.3.1.11, thioethanolamine S-acetyltransferase.
Other names: thioethanolamine acetyltransferase; thioltransacetylase B
Class: Transferases (EC 2.-.-.-) > Acyltransferases (EC 2.3.-.-) > Transferring groups other than amino-acyl groups (EC 2.3.1.-)
Comments:
- 2-sulfanylethan-1-ol (2-mercaptoethanol) can act as a substrate.
